MNXR145837: RXN-11477.c

Reaction: a (2E)-enoylglutaryl-[acp] methyl ester (MNXM727019) + H2O (WATER) = a (3R)-3-hydroxyglutaryl-[acp] methyl ester (MNXM741742)
Mass and charge balanced.
EC numbers: 4.2.1.59 (3-hydroxyacyl-[acyl-carrier-protein] dehydratase)

The same reaction in each source database:
- MetaCyc RXN-11477: a (3R)-3-hydroxyglutaryl-[acp] methyl ester => a (2E)-enoylglutaryl-[acp] methyl ester + H2O
- ModelSEED rxn21858 (RXN-11477.c): 3-Hydroxyglutaryl-ACP-methyl-ester = H2O + Enoylglutaryl-ACP-methyl-esters
